Relations of Homo sapiens FAAP20 in Comparative Toxicogenomics Database, through Pathway Commons

FAAP20 is affected by Aflatoxin B2 alpha [PMID 30157460]; Arsenic [PMID 25304211]; CH-223191 [PMID 28655636]; atrazine [PMID 22378314]; benzo[a]pyrene [PMID 27901495]; benzo[e]pyrene [PMID 30157460]; butan-1-ol [PMID 29432896]; caffeine [PMID 35688186]; diazinon [PMID 22964155]; ethanol [PMID 29432896]; formaldehyde [PMID 27905399]; gold molecular entity [PMID 34973136]; methapyrilene [PMID 30157460]; nitrogen dioxide [PMID 29935799]; ozone [PMID 35430440]; permethrin [PMID 37047231]; valproic acid [PMID 29154799].